A lipid-related gene of Macaca mulatta (LIPID MAPS Proteome Database).

GO function: AU-rich element binding (IEA); hydrolase activity, acting on carbon-nitrogen (but not peptide) bonds, in cyclic amidines (IEA); zinc ion binding (IEA)
GO process: DNA demethylation (IEA); cytidine to uridine editing (IEA); lipoprotein biosynthetic process (IEA); lipoprotein transport (IEA); mRNA modification (IEA); mRNA stabilization (IEA); negative regulation of methylation-dependent chromatin silencing (IEA); regulation of cell proliferation (IEA); response to gamma radiation (IEA)
GO component: cytoplasm (IEA)
Domains: APOBEC-like, N-terminal; APOBEC/CMP deaminase, zinc-binding; Cytidine_deaminase-like

The entry described above is APOBEC1, apolipoprotein B mRNA editing enzyme, catalytic polypeptide 1 (Macaca mulatta).